Nop2: innate immunity interactions
Curated in InnateDB. Organism: Mus musculus.

Eed interacts with Nop2 (physical association). coimmunoprecipitation, stem cell, embryo, PMID 24457600; affinity chromatography technology, PMID 24457600